microRNA: hsa-miR-345-5p
Species: Homo sapiens
Database: DIANA-TarBase

Experimentally supported targets (71):
FBXW11 AQR SON HAPSTR1 EIF2S1 SPTBN1 CRYBG1 FIGNL1 LARS2 XRCC5 EIF1AX NT5E GSTO1 NFIL3 AUP1 SRRM2 TET2 CAVIN1 GREM1 LPAR1 FBN2 BRD8 SLC19A2 RPLP2 SASH1
TERF2 ZEB2 NHLRC3 MYO18A ATN1 DNAJB12 VPS28 EIF4ENIF1 RSBN1L ALDH1L2 RTN3 MARCHF6 LARP1 ZBTB37 PSMD14 ACIN1 SEC31A SLC39A6 INO80D FBXO33 DAZAP2 BACH1 IPO4 CDKN1A ZNF106
LMAN1 RNF139 TMBIM6 PCGF5 PPP1R10 TOP2A EDEM3 JADE2 HDGF CLTA MOCOS BOD1L1 RND3 CDC25B GFPT1 TTC19 GBF1 KIF1B UBR5 CYSLTR1 BCL2
